Organism: Coxiella burnetii (strain RSA 331 / Henzerling II)

Member: 7-cyano-7-deazaguanine synthase, gene queC (COXBURSA331_A2202), UniProt A9NBS5, EC 6.3.4.20
  7-carboxy-7-carbaguanine + NH4(+) + 2 ATP => 7-cyano-7-carbaguanine + 2 AMP + 2 diphosphate + 2 H(+) [RHEA:27982]
  7-carboxy-7-carbaguanine + ATP + H(+) => 7-carboxyadenylyl-7-carbaguanine + diphosphate [RHEA:85175]
  7-carboxyadenylyl-7-carbaguanine + NH4(+) => 7-amido-7-carbaguanine + AMP + 2 H(+) [RHEA:85179]
  7-amido-7-carbaguanine + ATP => 7-iminomethyladenylyl-7-carbaguanine + diphosphate [RHEA:85183]
  7-iminomethyladenylyl-7-carbaguanine => 7-cyano-7-carbaguanine + AMP + H(+) [RHEA:85187]
  Cofactors: Zn(2+)
  Function: Catalyzes the ATP-dependent conversion of 7-carboxy-7-deazaguanine (CDG) to 7-cyano-7-deazaguanine (preQ(0)).
  Evidence for the pathway: by sequence model

Pathway: 7-cyano-7-deazaguanine biosynthesis (purine metabolism) in Coxiella burnetii (strain RSA 331 / Henzerling II).
